Pathway figure: Main signaling pathway YAP/TAZ involved in OA
Paper: The Hippo-YAP Signaling Pathway in Osteoarthritis and Rheumatoid Arthritis. Min Li, et al. J Inflamm Res. 2024;17(NA). PMC10891274, F3
Automatic matches of the figure's words to Homo sapiens gene names (unchecked): YAP1, HIF1A, TAFAZZIN, WWTR1, BMP1, BMP2, BMP3, BMP4, BMP5, BMP6, BMP7, BMP8A, BMP8B, BMP10, BMP15, GDF1, GDF2, GDF3, GDF5, GDF6, GDF7, NFKB1, RELA, RELB, REL, NFKB2, MSC, SLC25A37

Caption: The main signaling pathway YAP/TAZ involved in OA. The research of YAP/TAZ in OA is mainly carried out in chondrocytes, mesenchymal stem cells (MSC) and fibroblast-like synovial cells (FLSs), which mainly regulate the proliferation, differentiation, anabolism and catabolism of cells and affect OA through a variety of signaling pathways
